Nitrates (part 5 of 10)
Mus musculus, Comparative Toxicogenomics Database, MeSH D009566

- [Particulate Matter results in increased abundance of Nitrates] which results in increased expression of IGKV6-14 mRNA (PMID 35964746)
- [Particulate Matter results in increased abundance of Nitrates] which results in increased expression of IGKV6-15 mRNA (PMID 35964746)
- [Particulate Matter results in increased abundance of Nitrates] which results in increased expression of IGKV6-17 mRNA (PMID 35964746)
- [Particulate Matter results in increased abundance of Nitrates] which results in increased expression of IGKV6-20 mRNA (PMID 35964746)
- [Particulate Matter results in increased abundance of Nitrates] which results in increased expression of IGKV6-23 mRNA (PMID 35964746)
- [Particulate Matter results in increased abundance of Nitrates] which results in increased expression of IGKV6-25 mRNA (PMID 35964746)
- [Particulate Matter results in increased abundance of Nitrates] which results in increased expression of IGKV6-32 mRNA (PMID 35964746)
- [Particulate Matter results in increased abundance of Nitrates] which results in increased expression of IGKV8-16 mRNA (PMID 35964746)
- [Particulate Matter results in increased abundance of Nitrates] which results in increased expression of IGKV8-21 mRNA (PMID 35964746)
- [Particulate Matter results in increased abundance of Nitrates] which results in increased expression of IGKV8-24 mRNA (PMID 35964746)
- [Particulate Matter results in increased abundance of Nitrates] which results in increased expression of IGKV8-27 mRNA (PMID 35964746)
- [Particulate Matter results in increased abundance of Nitrates] which results in increased expression of IGKV8-28 mRNA (PMID 35964746)
- [Particulate Matter results in increased abundance of Nitrates] which results in increased expression of IGKV8-30 mRNA (PMID 35964746)
- [Particulate Matter results in increased abundance of Nitrates] which results in increased expression of IGKV9-120 mRNA (PMID 35964746)
- [Particulate Matter results in increased abundance of Nitrates] which results in increased expression of IGKV9-129 mRNA (PMID 35964746)
- [Particulate Matter results in increased abundance of Nitrates] which results in increased expression of IGLC1 mRNA (PMID 35964746)
- [Particulate Matter results in increased abundance of Nitrates] which results in increased expression of IGLC2 mRNA (PMID 35964746)
- [Particulate Matter results in increased abundance of Nitrates] which results in increased expression of IGLC3 mRNA (PMID 35964746)
- [Particulate Matter results in increased abundance of Nitrates] which results in increased expression of IGLJ1 mRNA (PMID 35964746)
- [Particulate Matter results in increased abundance of Nitrates] which results in increased expression of IGLJ3 mRNA (PMID 35964746)
- [Particulate Matter results in increased abundance of Nitrates] which results in increased expression of IGLV1 mRNA (PMID 35964746)
- [Particulate Matter results in increased abundance of Nitrates] which results in increased expression of IGLV2 mRNA (PMID 35964746)
- [Particulate Matter results in increased abundance of Nitrates] which results in increased expression of IGLV3 mRNA (PMID 35964746)
- [Particulate Matter results in increased abundance of Nitrates] which results in increased expression of IGTP mRNA (PMID 35964746)
- [Particulate Matter results in increased abundance of Nitrates] which results in increased expression of IK mRNA (PMID 35964746)
- [Particulate Matter results in increased abundance of Nitrates] which results in increased expression of IKZF3 mRNA (PMID 35964746)
- [Particulate Matter results in increased abundance of Nitrates] which results in increased expression of IL10RB mRNA (PMID 35964746)
- [Particulate Matter results in increased abundance of Nitrates] which results in increased expression of IL16 mRNA (PMID 35964746)
- [Particulate Matter results in increased abundance of Nitrates] which results in increased expression of IL21R mRNA (PMID 35964746)
- [Particulate Matter results in increased abundance of Nitrates] which results in increased expression of IL2RG mRNA (PMID 35964746)
- [Particulate Matter results in increased abundance of Nitrates] which results in increased expression of ILVBL mRNA (PMID 35964746)
- [Particulate Matter results in increased abundance of Nitrates] which results in increased expression of IMP3 mRNA (PMID 35964746)
- [Particulate Matter results in increased abundance of Nitrates] which results in increased expression of IMPDH2 mRNA (PMID 35964746)
- [Particulate Matter results in increased abundance of Nitrates] which results in increased expression of INAFM1 mRNA (PMID 35964746)
- [Particulate Matter results in increased abundance of Nitrates] which results in increased expression of INAFM2 mRNA (PMID 35964746)
- [Particulate Matter results in increased abundance of Nitrates] which results in increased expression of INF2 mRNA (PMID 35964746)
- [Particulate Matter results in increased abundance of Nitrates] which results in increased expression of ING1 mRNA (PMID 35964746)
- [Particulate Matter results in increased abundance of Nitrates] which results in increased expression of ING2 mRNA (PMID 35964746)
- [Particulate Matter results in increased abundance of Nitrates] which results in increased expression of INO80B mRNA (PMID 35964746)
- [Particulate Matter results in increased abundance of Nitrates] which results in increased expression of INO80C mRNA (PMID 35964746)
- [Particulate Matter results in increased abundance of Nitrates] which results in increased expression of INPP5A mRNA (PMID 35964746)
- [Particulate Matter results in increased abundance of Nitrates] which results in increased expression of INPP5D mRNA (PMID 35964746)
- [Particulate Matter results in increased abundance of Nitrates] which results in increased expression of INTS11 mRNA (PMID 35964746)
- [Particulate Matter results in increased abundance of Nitrates] which results in increased expression of INTS14 mRNA (PMID 35964746)
- [Particulate Matter results in increased abundance of Nitrates] which results in increased expression of INTS3 mRNA (PMID 35964746)
- [Particulate Matter results in increased abundance of Nitrates] which results in increased expression of INTS4 mRNA (PMID 35964746)
- [Particulate Matter results in increased abundance of Nitrates] which results in increased expression of INTS5 mRNA (PMID 35964746)
- [Particulate Matter results in increased abundance of Nitrates] which results in increased expression of INTS9 mRNA (PMID 35964746)
- [Particulate Matter results in increased abundance of Nitrates] which results in increased expression of IPO11 mRNA (PMID 35964746)
- [Particulate Matter results in increased abundance of Nitrates] which results in increased expression of IPO13 mRNA (PMID 35964746)
- [Particulate Matter results in increased abundance of Nitrates] which results in increased expression of IPO5 mRNA (PMID 35964746)
- [Particulate Matter results in increased abundance of Nitrates] which results in increased expression of IRAG1 mRNA (PMID 35964746)
- [Particulate Matter results in increased abundance of Nitrates] which results in increased expression of IRAG2 mRNA (PMID 35964746)
- [Particulate Matter results in increased abundance of Nitrates] which results in increased expression of IRAK2 mRNA (PMID 35964746)
- [Particulate Matter results in increased abundance of Nitrates] which results in increased expression of IRAK3 mRNA (PMID 35964746)
- [Particulate Matter results in increased abundance of Nitrates] which results in increased expression of IREB2 mRNA (PMID 35964746)
- [Particulate Matter results in increased abundance of Nitrates] which results in increased expression of IRF2BP1 mRNA (PMID 35964746)
- [Particulate Matter results in increased abundance of Nitrates] which results in increased expression of IRF3 mRNA (PMID 35964746)
- [Particulate Matter results in increased abundance of Nitrates] which results in increased expression of IRF4 mRNA (PMID 35964746)
- [Particulate Matter results in increased abundance of Nitrates] which results in increased expression of IRF5 mRNA (PMID 35964746)
- [Particulate Matter results in increased abundance of Nitrates] which results in increased expression of IRF8 mRNA (PMID 35964746)
- [Particulate Matter results in increased abundance of Nitrates] which results in increased expression of ITFG1 mRNA (PMID 35964746)
- [Particulate Matter results in increased abundance of Nitrates] which results in increased expression of ITGA2B mRNA (PMID 35964746)
- [Particulate Matter results in increased abundance of Nitrates] which results in increased expression of ITGA6 mRNA (PMID 35964746)
- [Particulate Matter results in increased abundance of Nitrates] which results in increased expression of ITGB1 mRNA (PMID 35964746)
- [Particulate Matter results in increased abundance of Nitrates] which results in increased expression of ITGB3 mRNA (PMID 35964746)
- [Particulate Matter results in increased abundance of Nitrates] which results in increased expression of ITGB5 mRNA (PMID 35964746)
- [Particulate Matter results in increased abundance of Nitrates] which results in increased expression of ITPR2 mRNA (PMID 35964746)
- [Particulate Matter results in increased abundance of Nitrates] which results in increased expression of ITPR3 mRNA (PMID 35964746)
- [Particulate Matter results in increased abundance of Nitrates] which results in increased expression of JAKMIP1 mRNA (PMID 35964746)
- [Particulate Matter results in increased abundance of Nitrates] which results in increased expression of JARID2 mRNA (PMID 35964746)
- [Particulate Matter results in increased abundance of Nitrates] which results in increased expression of JPT2 mRNA (PMID 35964746)
- [Particulate Matter results in increased abundance of Nitrates] which results in increased expression of KANSL2 mRNA (PMID 35964746)
- [Particulate Matter results in increased abundance of Nitrates] which results in increased expression of KARS1 mRNA (PMID 35964746)
- [Particulate Matter results in increased abundance of Nitrates] which results in increased expression of KAT7 mRNA (PMID 35964746)
- [Particulate Matter results in increased abundance of Nitrates] which results in increased expression of KCTD5 mRNA (PMID 35964746)
- [Particulate Matter results in increased abundance of Nitrates] which results in increased expression of KDELR2 mRNA (PMID 35964746)
- [Particulate Matter results in increased abundance of Nitrates] which results in increased expression of KDM1A mRNA (PMID 35964746)
- [Particulate Matter results in increased abundance of Nitrates] which results in increased expression of KDM4A mRNA (PMID 35964746)
- [Particulate Matter results in increased abundance of Nitrates] which results in increased expression of KDM4B mRNA (PMID 35964746)
- [Particulate Matter results in increased abundance of Nitrates] which results in increased expression of KDM5C mRNA (PMID 35964746)
- [Particulate Matter results in increased abundance of Nitrates] which results in increased expression of KEAP1 mRNA (PMID 35964746)
- [Particulate Matter results in increased abundance of Nitrates] which results in increased expression of KHDRBS1 mRNA (PMID 35964746)
- [Particulate Matter results in increased abundance of Nitrates] which results in increased expression of KHK mRNA (PMID 35964746)
- [Particulate Matter results in increased abundance of Nitrates] which results in increased expression of KIDINS220 mRNA (PMID 35964746)
- [Particulate Matter results in increased abundance of Nitrates] which results in increased expression of KIF2A mRNA (PMID 35964746)
- [Particulate Matter results in increased abundance of Nitrates] which results in increased expression of KLC1 mRNA (PMID 35964746)
- [Particulate Matter results in increased abundance of Nitrates] which results in increased expression of KLC4 mRNA (PMID 35964746)
- [Particulate Matter results in increased abundance of Nitrates] which results in increased expression of KLF16 mRNA (PMID 35964746)
- [Particulate Matter results in increased abundance of Nitrates] which results in increased expression of KLF2 mRNA (PMID 35964746)
- [Particulate Matter results in increased abundance of Nitrates] which results in increased expression of KLHDC3 mRNA (PMID 35964746)
- [Particulate Matter results in increased abundance of Nitrates] which results in increased expression of KLHL6 mRNA (PMID 35964746)
- [Particulate Matter results in increased abundance of Nitrates] which results in increased expression of KMO mRNA (PMID 35964746)
- [Particulate Matter results in increased abundance of Nitrates] which results in increased expression of KMT2B mRNA (PMID 35964746)
- [Particulate Matter results in increased abundance of Nitrates] which results in increased expression of KPNB1 mRNA (PMID 35964746)
- [Particulate Matter results in increased abundance of Nitrates] which results in increased expression of KRAS mRNA (PMID 35964746)
- [Particulate Matter results in increased abundance of Nitrates] which results in increased expression of KRTCAP2 mRNA (PMID 35964746)
- [Particulate Matter results in increased abundance of Nitrates] which results in increased expression of L3MBTL3 mRNA (PMID 35964746)
- [Particulate Matter results in increased abundance of Nitrates] which results in increased expression of LAMP1 mRNA (PMID 35964746)
- [Particulate Matter results in increased abundance of Nitrates] which results in increased expression of LAMP2 mRNA (PMID 35964746)
- [Particulate Matter results in increased abundance of Nitrates] which results in increased expression of LAMTOR1 mRNA (PMID 35964746)
- [Particulate Matter results in increased abundance of Nitrates] which results in increased expression of LAMTOR2 mRNA (PMID 35964746)
- [Particulate Matter results in increased abundance of Nitrates] which results in increased expression of LAMTOR4 mRNA (PMID 35964746)
- [Particulate Matter results in increased abundance of Nitrates] which results in increased expression of LAMTOR5 mRNA (PMID 35964746)
- [Particulate Matter results in increased abundance of Nitrates] which results in increased expression of LAPTM5 mRNA (PMID 35964746)
- [Particulate Matter results in increased abundance of Nitrates] which results in increased expression of LARP7 mRNA (PMID 35964746)
- [Particulate Matter results in increased abundance of Nitrates] which results in increased expression of LAT2 mRNA (PMID 35964746)
- [Particulate Matter results in increased abundance of Nitrates] which results in increased expression of LATS2 mRNA (PMID 35964746)
- [Particulate Matter results in increased abundance of Nitrates] which results in increased expression of LAX1 mRNA (PMID 35964746)
- [Particulate Matter results in increased abundance of Nitrates] which results in increased expression of LBH mRNA (PMID 35964746)
- [Particulate Matter results in increased abundance of Nitrates] which results in increased expression of LDAH mRNA (PMID 35964746)
- [Particulate Matter results in increased abundance of Nitrates] which results in increased expression of LDB1 mRNA (PMID 35964746)
- [Particulate Matter results in increased abundance of Nitrates] which results in increased expression of LENG9 mRNA (PMID 35964746)
- [Particulate Matter results in increased abundance of Nitrates] which results in increased expression of LEPROT mRNA (PMID 35964746)
- [Particulate Matter results in increased abundance of Nitrates] which results in increased expression of LETM1 mRNA (PMID 35964746)
- [Particulate Matter results in increased abundance of Nitrates] which results in increased expression of LGALS8 mRNA (PMID 35964746)
- [Particulate Matter results in increased abundance of Nitrates] which results in increased expression of LGALSL mRNA (PMID 35964746)
- [Particulate Matter results in increased abundance of Nitrates] which results in increased expression of LIMD1 mRNA (PMID 35964746)
- [Particulate Matter results in increased abundance of Nitrates] which results in increased expression of LIMD2 mRNA (PMID 35964746)
- [Particulate Matter results in increased abundance of Nitrates] which results in increased expression of LIMS1 mRNA (PMID 35964746)
- [Particulate Matter results in increased abundance of Nitrates] which results in increased expression of LITAF mRNA (PMID 35964746)
- [Particulate Matter results in increased abundance of Nitrates] which results in increased expression of LLPH mRNA (PMID 35964746)
- [Particulate Matter results in increased abundance of Nitrates] which results in increased expression of LMAN2 mRNA (PMID 35964746)
- [Particulate Matter results in increased abundance of Nitrates] which results in increased expression of LMBRD1 mRNA (PMID 35964746)
- [Particulate Matter results in increased abundance of Nitrates] which results in increased expression of LONP1 mRNA (PMID 35964746)
- [Particulate Matter results in increased abundance of Nitrates] which results in increased expression of LONP2 mRNA (PMID 35964746)
- [Particulate Matter results in increased abundance of Nitrates] which results in increased expression of LPCAT1 mRNA (PMID 35964746)
- [Particulate Matter results in increased abundance of Nitrates] which results in increased expression of LRP10 mRNA (PMID 35964746)
- [Particulate Matter results in increased abundance of Nitrates] which results in increased expression of LRPAP1 mRNA (PMID 35964746)
- [Particulate Matter results in increased abundance of Nitrates] which results in increased expression of LRRC42 mRNA (PMID 35964746)
- [Particulate Matter results in increased abundance of Nitrates] which results in increased expression of LRRC59 mRNA (PMID 35964746)
- [Particulate Matter results in increased abundance of Nitrates] which results in increased expression of LRRC8C mRNA (PMID 35964746)
- [Particulate Matter results in increased abundance of Nitrates] which results in increased expression of LRRN3 mRNA (PMID 35964746)
- [Particulate Matter results in increased abundance of Nitrates] which results in increased expression of LSM1 mRNA (PMID 35964746)
- [Particulate Matter results in increased abundance of Nitrates] which results in increased expression of LSM10 mRNA (PMID 35964746)
- [Particulate Matter results in increased abundance of Nitrates] which results in increased expression of LSM12 mRNA (PMID 35964746)
- [Particulate Matter results in increased abundance of Nitrates] which results in increased expression of LSM3 mRNA (PMID 35964746)
- [Particulate Matter results in increased abundance of Nitrates] which results in increased expression of LSM4 mRNA (PMID 35964746)
- [Particulate Matter results in increased abundance of Nitrates] which results in increased expression of LSM5 mRNA (PMID 35964746)
- [Particulate Matter results in increased abundance of Nitrates] which results in increased expression of LSP1 mRNA (PMID 35964746)
- [Particulate Matter results in increased abundance of Nitrates] which results in increased expression of LTB mRNA (PMID 35964746)
- [Particulate Matter results in increased abundance of Nitrates] which results in increased expression of LTBP1 mRNA (PMID 35964746)
- [Particulate Matter results in increased abundance of Nitrates] which results in increased expression of LTV1 mRNA (PMID 35964746)
- [Particulate Matter results in increased abundance of Nitrates] which results in increased expression of LY6D mRNA (PMID 35964746)
- [Particulate Matter results in increased abundance of Nitrates] which results in increased expression of LY6E mRNA (PMID 35964746)
- [Particulate Matter results in increased abundance of Nitrates] which results in increased expression of LY86 mRNA (PMID 35964746)
- [Particulate Matter results in increased abundance of Nitrates] which results in increased expression of LYAR mRNA (PMID 35964746)
- [Particulate Matter results in increased abundance of Nitrates] which results in increased expression of LYL1 mRNA (PMID 35964746)
- [Particulate Matter results in increased abundance of Nitrates] which results in increased expression of LYN mRNA (PMID 35964746)
- [Particulate Matter results in increased abundance of Nitrates] which results in increased expression of LYNX1 mRNA (PMID 35964746)
- [Particulate Matter results in increased abundance of Nitrates] which results in increased expression of LYRM2 mRNA (PMID 35964746)
- [Particulate Matter results in increased abundance of Nitrates] which results in increased expression of LYZ2 mRNA (PMID 35964746)
- [Particulate Matter results in increased abundance of Nitrates] which results in increased expression of M6PR mRNA (PMID 35964746)
- [Particulate Matter results in increased abundance of Nitrates] which results in increased expression of MACROD1 mRNA (PMID 35964746)
- [Particulate Matter results in increased abundance of Nitrates] which results in increased expression of MACROH2A1 mRNA (PMID 35964746)
- [Particulate Matter results in increased abundance of Nitrates] which results in increased expression of MAD2L1BP mRNA (PMID 35964746)
- [Particulate Matter results in increased abundance of Nitrates] which results in increased expression of MAEA mRNA (PMID 35964746)
- [Particulate Matter results in increased abundance of Nitrates] which results in increased expression of MAF1 mRNA (PMID 35964746)
- [Particulate Matter results in increased abundance of Nitrates] which results in increased expression of MAGED2 mRNA (PMID 35964746)
- [Particulate Matter results in increased abundance of Nitrates] which results in increased expression of MAGOH mRNA (PMID 35964746)
- [Particulate Matter results in increased abundance of Nitrates] which results in increased expression of MAK16 mRNA (PMID 35964746)
- [Particulate Matter results in increased abundance of Nitrates] which results in increased expression of MAML2 mRNA (PMID 35964746)
- [Particulate Matter results in increased abundance of Nitrates] which results in increased expression of MANF mRNA (PMID 35964746)
- [Particulate Matter results in increased abundance of Nitrates] which results in increased expression of MAP1S mRNA (PMID 35964746)
- [Particulate Matter results in increased abundance of Nitrates] which results in increased expression of MAP2K1 mRNA (PMID 35964746)
- [Particulate Matter results in increased abundance of Nitrates] which results in increased expression of MAP2K5 mRNA (PMID 35964746)
- [Particulate Matter results in increased abundance of Nitrates] which results in increased expression of MAP2K7 mRNA (PMID 35964746)
- [Particulate Matter results in increased abundance of Nitrates] which results in increased expression of MAP3K11 mRNA (PMID 35964746)
- [Particulate Matter results in increased abundance of Nitrates] which results in increased expression of MAP3K14 mRNA (PMID 35964746)
- [Particulate Matter results in increased abundance of Nitrates] which results in increased expression of MAP3K4 mRNA (PMID 35964746)
- [Particulate Matter results in increased abundance of Nitrates] which results in increased expression of MAP4K1 mRNA (PMID 35964746)
- [Particulate Matter results in increased abundance of Nitrates] which results in increased expression of MAP7D1 mRNA (PMID 35964746)
- [Particulate Matter results in increased abundance of Nitrates] which results in increased expression of MAPK1 mRNA (PMID 35964746)
- [Particulate Matter results in increased abundance of Nitrates] which results in increased expression of MAPK11 mRNA (PMID 35964746)
- [Particulate Matter results in increased abundance of Nitrates] which results in increased expression of MAPK14 mRNA (PMID 35964746)
- [Particulate Matter results in increased abundance of Nitrates] which results in increased expression of MAPK3 mRNA (PMID 35964746)
- [Particulate Matter results in increased abundance of Nitrates] which results in increased expression of MAPK6 mRNA (PMID 35964746)
- [Particulate Matter results in increased abundance of Nitrates] which results in increased expression of MAPRE1 mRNA (PMID 35964746)
- [Particulate Matter results in increased abundance of Nitrates] which results in increased expression of MARCHF6 mRNA (PMID 35964746)
- [Particulate Matter results in increased abundance of Nitrates] which results in increased expression of MARCKSL1 mRNA (PMID 35964746)
- [Particulate Matter results in increased abundance of Nitrates] which results in increased expression of MARS1 mRNA (PMID 35964746)
- [Particulate Matter results in increased abundance of Nitrates] which results in increased expression of MAST2 mRNA (PMID 35964746)
- [Particulate Matter results in increased abundance of Nitrates] which results in increased expression of MAST3 mRNA (PMID 35964746)
- [Particulate Matter results in increased abundance of Nitrates] which results in increased expression of MAT2A mRNA (PMID 35964746)
- [Particulate Matter results in increased abundance of Nitrates] which results in increased expression of MAVS mRNA (PMID 35964746)
- [Particulate Matter results in increased abundance of Nitrates] which results in increased expression of MAZ mRNA (PMID 35964746)
- [Particulate Matter results in increased abundance of Nitrates] which results in increased expression of MBD1 mRNA (PMID 35964746)
- [Particulate Matter results in increased abundance of Nitrates] which results in increased expression of MBD2 mRNA (PMID 35964746)
- [Particulate Matter results in increased abundance of Nitrates] which results in increased expression of MBD3 mRNA (PMID 35964746)
- [Particulate Matter results in increased abundance of Nitrates] which results in increased expression of MBNL1 mRNA (PMID 35964746)
- [Particulate Matter results in increased abundance of Nitrates] which results in increased expression of MBNL2 mRNA (PMID 35964746)
- [Particulate Matter results in increased abundance of Nitrates] which results in increased expression of MBTPS1 mRNA (PMID 35964746)
- [Particulate Matter results in increased abundance of Nitrates] which results in increased expression of MCAT mRNA (PMID 35964746)
- [Particulate Matter results in increased abundance of Nitrates] which results in increased expression of MCM3 mRNA (PMID 35964746)
- [Particulate Matter results in increased abundance of Nitrates] which results in increased expression of MCM4 mRNA (PMID 35964746)
- [Particulate Matter results in increased abundance of Nitrates] which results in increased expression of MCM5 mRNA (PMID 35964746)
- [Particulate Matter results in increased abundance of Nitrates] which results in increased expression of MCRIP1 mRNA (PMID 35964746)
- [Particulate Matter results in increased abundance of Nitrates] which results in increased expression of MCTP1 mRNA (PMID 35964746)
- [Particulate Matter results in increased abundance of Nitrates] which results in increased expression of MCUR1 mRNA (PMID 35964746)
- [Particulate Matter results in increased abundance of Nitrates] which results in increased expression of MDC1 mRNA (PMID 35964746)
- [Particulate Matter results in increased abundance of Nitrates] which results in increased expression of MDH1 mRNA (PMID 35964746)
- [Particulate Matter results in increased abundance of Nitrates] which results in increased expression of MDP1 mRNA (PMID 35964746)
- [Particulate Matter results in increased abundance of Nitrates] which results in increased expression of MEA1 mRNA (PMID 35964746)
- [Particulate Matter results in increased abundance of Nitrates] which results in increased expression of MED11 mRNA (PMID 35964746)
- [Particulate Matter results in increased abundance of Nitrates] which results in increased expression of MED19 mRNA (PMID 35964746)
- [Particulate Matter results in increased abundance of Nitrates] which results in increased expression of MED29 mRNA (PMID 35964746)
- [Particulate Matter results in increased abundance of Nitrates] which results in increased expression of MED9 mRNA (PMID 35964746)
- [Particulate Matter results in increased abundance of Nitrates] which results in increased expression of MEN1 mRNA (PMID 35964746)
- [Particulate Matter results in increased abundance of Nitrates] which results in increased expression of MEPCE mRNA (PMID 35964746)
- [Particulate Matter results in increased abundance of Nitrates] which results in increased expression of MEST mRNA (PMID 35964746)
- [Particulate Matter results in increased abundance of Nitrates] which results in increased expression of METTL23 mRNA (PMID 35964746)
- [Particulate Matter results in increased abundance of Nitrates] which results in increased expression of METTL9 mRNA (PMID 35964746)
- [Particulate Matter results in increased abundance of Nitrates] which results in increased expression of MFAP1B mRNA (PMID 35964746)
- [Particulate Matter results in increased abundance of Nitrates] which results in increased expression of MFAP3L mRNA (PMID 35964746)
- [Particulate Matter results in increased abundance of Nitrates] which results in increased expression of MFN2 mRNA (PMID 35964746)
